Organism: Homo sapiens

Steps (the source gives no order; links and order are inferred where one step's product is used by another):

(1)
Inputs: TGM2 + guanosine 5`-triphosphate
Outputs: nucleoside diphosphate + TGM2 {active}
Catalyst: ADRA1B
Followed by: step 2

(2)
Inputs: PLCD1
Outputs: PLCD1 {active}
Catalyst: TGM2 {active}
Followed by: step 6, step 3

(3)
Inputs: PLCD1 {active}
Outputs: PLCD1
Catalyst: IP3
Followed by: step 2, step 4, step 5

(4)
Inputs: PLCD1
Outputs: PLCD1 {active}
Catalyst: DLC1
Followed by: step 6, step 3

(5)
Inputs: PLCD1
Outputs: PLCD1 {active}
Catalyst: calcium [cytoplasm]
Followed by: step 6, step 3

(6)
Inputs: PIP2
Outputs: IP3 + DAG
Catalyst: PLCD1 {active}
Followed by: step 3

Members (4): ADRA1B, DLC1, PLCD1, TGM2

These steps make up the pathway: phospholipase c delta in phospholipid associated cell signaling
BioCarta (as imported by the Pathway Interaction Database) plcdpathway